Reaction: H2O + Phenolphthalein diphosphate <-> 2 Phosphate + Phenolphthalein (SABIO-RK)

Homo sapiens: acid phosphatase (EC 3.1.3.2), ACP5 (P13686). Source: Purification and characterization of a tartrate-resistant acid phosphatase from human osteoclastomas (PMID 2775236).
  - H2O + Phenolphthalein diphosphate => Phosphate + Phenolphthalein; tissue osteoclastoma cell; rate law Michaelis-Menten; pH 5.7, 25 °C; concentration(unknown compound) 0.00025 to 0.004 M, kcat/Km(Phenolphthalein diphosphate) 394 M^-1 s^-1, concentration(Phenolphthalein diphosphate) 0.00025 to 0.004 M, Km(Phenolphthalein diphosphate) 0.000276 M, kcat 109 s^-1